Relations of Homo sapiens MDH2 in Recon X, through Pathway Commons
These relations were computed from reaction records, so a cited paper may support only one of the underlying steps.

MDH2 catalyses a step that follows the step catalysed by FASN [PMID 4424886, 4441366, 5099217, 8329439, 9933076, 10585886 and 4 more]; FH [PMID 409634, 8200987, 9792106, 9933076, 15565635, 16740313 and 10 more]; GOT2 [PMID 3346220, 6930651, 9933076, 15565635, 15758220]; PC [PMID 6548474, 9933076, 15565635]; SLC25A10 [PMID 4441366, 9792106, 9933076, 10585886, 14598172, 15565635 and 4 more]; SLC25A11 [PMID 4687397, 8597574, 9792106, 9933076, 14598172, 15565635 and 7 more].
MDH2 catalyses a step that precedes the step catalysed by ABCD1 [PMID 9933076, 14598172, 15565635]; CS [PMID 6824331, 9792106, 9792662, 9809442, 9933076, 15565635 and 8 more]; FASN [PMID 4424886, 4441366, 5099217, 8329439, 9933076, 10585886 and 4 more]; FH [PMID 9933076, 15565635, 16774737, 17111171, 17111172]; GOT2 [PMID 3346220, 4052435, 6930651, 9792106, 9933076, 12660328 and 10 more]; ME1 [PMID 1993674, 9933076, 15565635, 20167786]; ME2 [PMID 1993674, 9933076, 15565635, 20167786]; ME3 [PMID 1993674, 9933076, 15565635, 20167786]; PCK2 [PMID 8645161, 9657976, 9792106, 9933076, 15565635, 16740313 and 4 more]; SLC25A10 [PMID 4441366, 9933076, 14598172, 15565635]; SLC25A11 [PMID 9933076, 14598172, 15565635].
MDH2 controls consumption of (S)-3-sulfonatolactate(2-) [PMID 3346220, 15758220]; (S)-malate(2-) [PMID 9792106, 9933076, 15565635, 16740313, 20167786, 35366151 and 2 more]; 3-sulfonatopyruvate(2-) [PMID 3346220, 15758220]; Oxaloacetate [PMID 9933076, 15565635].
MDH2 controls production of (S)-3-sulfonatolactate(2-) [PMID 3346220, 15758220]; (S)-malate(2-) [PMID 9933076, 15565635, 20167786]; 3-sulfonatopyruvate(2-) [PMID 3346220, 15758220]; Oxaloacetate [PMID 9933076, 15565635].